RHEA:73323: (2R,3S)-piscidate + (E)-caffeoyl-CoA = cimicifugate D + CoA

Left side:
- (2R,3S)-piscidate: CHEBI:192789; formula C11H10O7, charge -2; SMILES O=C([O-])[C@@H](O)[C@](O)(Cc1ccc(O)cc1)C(=O)[O-]
- (E)-caffeoyl-CoA [trans-caffeoyl-CoA(4−)]: CHEBI:87136; formula C30H38N7O19P3S, charge -4; SMILES CC(C)(COP(=O)([O-])OP(=O)([O-])OC[C@H]1O[C@@H](n2cnc3c(N)ncnc32)[C@H](O)[C@@H]1OP(=O)([O-])[O-])[C@@H](O)C(=O)NCCC(=O)NCCSC(=O)/C=C/c1ccc(O)c(O)c1
Right side:
- cimicifugate D: CHEBI:192791; formula C20H16O10, charge -2; SMILES O=C(/C=C/c1ccc(O)c(O)c1)O[C@H](C(=O)[O-])[C@](O)(Cc1ccc(O)cc1)C(=O)[O-]
- CoA [coenzyme A(4−)]: CHEBI:57287; formula C21H32N7O16P3S, charge -4; SMILES CC(C)(COP(=O)([O-])OP(=O)([O-])OC[C@H]1O[C@@H](n2cnc3c(N)ncnc32)[C@H](O)[C@@H]1OP(=O)([O-])[O-])[C@@H](O)C(=O)NCCC(=O)NCCS
Reaction SMILES (left to right): O=C([O-])[C@@H](O)[C@](O)(CC1=CC=C(O)C=C1)C(=O)[O-].CC(C)(COP(=O)([O-])OP(=O)([O-])OC[C@H]1O[C@@H](N2C=NC3=C2N=CN=C3N)[C@H](O)[C@@H]1OP(=O)([O-])[O-])[C@@H](O)C(=O)NCCC(=O)NCCSC(=O)/C=C/C1=CC(O)=C(O)C=C1>>O=C(/C=C/C1=CC(O)=C(O)C=C1)O[C@H](C(=O)[O-])[C@](O)(CC1=CC=C(O)C=C1)C(=O)[O-].CC(C)(COP(=O)([O-])OP(=O)([O-])OC[C@H]1O[C@@H](N2C=NC3=C2N=CN=C3N)[C@H](O)[C@@H]1OP(=O)([O-])[O-])[C@@H](O)C(=O)NCCC(=O)NCCS
Status: approved, chemically balanced.

Enzymes curated in Swiss-Prot (1 proteins, 1 organisms):
- Actaea racemosa (Black cohosh) (Cimicifuga racemosa): HCT1, Hydroxycinnamoyl-CoA:piscidic acid hydroxycinnamoyltransferase (D4NUX0; experimental; PMID:31069522)

Literature: PMID:31069522
